Pathway figure: Biosynthetic pathway of tocopherols in higher plants
Paper: Beyond pathways: genetic dissection of tocopherol content in maize kernels by combining linkage and association analyses. Hong Wang, et al. Plant Biotechnol J. 2018 Aug;16(8):1464-1475. PMC6041443, F1
Text mining of the figure suggests these Homo sapiens genes: GCGR, PDP1

Caption: Biosynthetic pathway of tocopherols in higher plants. The abbreviations for compounds in this pathway are as follows: DMPBQ, 2,3‐dimethyl‐5‐phytyl‐1,4‐benzoquinol; DXP, 1‐deoxy‐D‐xylulose 5‐phosphate; GA3P, glyceraldehyde 3‐phosphate; GGPP, geranylgeranyl pyrophosphate; HGA, homogentisic acid; HPP, p‐hydroxyphenylpyruvate; MPBQ, 2‐methyl‐6‐phytyl‐1,4‐benzoquinol; PDP, phytyl diphosphate; Phytyl‐P, phytyl phosphate. Abbreviations for enzymes in the pathway are as follows: DXR, 1‐deoxy‐D‐xylulose‐5‐phosphate reductoisomerase; DXS, 1‐deoxy‐D‐xylulose‐5‐phosphate synthase; GGPS, geranylgeranyl pyrophosphate synthase; GGR, geranylgeranyl reductase; HPPD, p‐hydroxyphenylpyruvate dioxygenase.
